Organism: Homo sapiens

Regulation collected from pathway and interaction resources:
- AR (Androgen receptor) regulates transcription of [this gene product] [HTRIdb; PMID 20610535]
- LEF1 (Lymphoid enhancer-binding factor 1) induces transcription of [this gene product] [Pavlidis2021; PMID 15545629]

Intercellular roles and location: intracellular

Target: MESP2
Identifier: Q0VG99
Protein name: Mesoderm posterior protein 2